pppA(2'-5')pG = 3',2'-cGAMP + diphosphate
Rhea reaction RHEA:68352

Left side:
- pppA(2'-5')pG [pppA(2'→5')pG(5−)]: CHEBI:177335; formula C20H23N10O20P4, charge -5; SMILES Nc1nc2c(ncn2[C@@H]2O[C@H](COP(=O)([O-])O[C@@H]3[C@H](O)[C@@H](COP(=O)([O-])OP(=O)([O-])OP(=O)([O-])[O-])O[C@H]3n3cnc4c(N)ncnc43)[C@@H](O)[C@H]2O)c(=O)[nH]1
Right side:
- 3',2'-cGAMP [3',2'-cGAMP(2−)]: CHEBI:177334; formula C20H22N10O13P2, charge -2; SMILES Nc1nc2c(ncn2[C@@H]2O[C@@H]3COP(=O)([O-])O[C@@H]4[C@H](O)[C@@H](COP(=O)([O-])O[C@H]3[C@H]2O)O[C@H]4n2cnc3c(N)ncnc32)c(=O)[nH]1
- diphosphate [diphosphate(3−)]: CHEBI:33019; formula HO7P2, charge -3; SMILES O=P([O-])([O-])OP(=O)([O-])O
Reaction SMILES (left to right): NC1=NC2=C(/N=C\N2[C@@H]2O[C@H](COP(=O)([O-])O[C@@H]3[C@H](O)[C@@H](COP(=O)([O-])OP(=O)([O-])OP(=O)([O-])[O-])O[C@H]3N3/C=N\C4=C(N)N=CN=C43)[C@@H](O)[C@H]2O)C(=O)N1>>NC1=NC2=C(/N=C\N2[C@@H]2O[C@@H]3COP(=O)([O-])O[C@@H]4[C@H](O)[C@@H](COP(=O)([O-])O[C@H]3[C@H]2O)O[C@H]4N2/C=N\C3=C2N=CN=C3N)C(=O)N1.O=P([O-])([O-])OP(=O)([O-])O
Status: approved, chemically balanced.
Comment: RHEA:68352 part of RHEA:68344

Enzymes curated in Swiss-Prot (6 proteins, 5 organisms):
- Drosophila melanogaster (Fruit fly): cGlr1, Cyclic GMP-AMP synthase-like receptor 1 (A1ZA55; physiological direction left-to-right; experimental; PMID:34261127, PMID:34261128); cGlr2, Cyclic GMP-AMP synthase-like receptor 2 (A8DYP7; experimental; PMID:34261128)
- Drosophila erecta (Fruit fly): GG20550, Cyclic GMP-AMP synthase-like receptor 1 (B3NQ14; physiological direction left-to-right; by similarity)
- Drosophila eugracilis (Fruit fly): Cyclic GMP-AMP synthase-like receptor (P0DV11; physiological direction left-to-right; by similarity)
- Drosophila simulans (Fruit fly): GD11141, Cyclic GMP-AMP synthase-like receptor 1 (B4QGZ2; physiological direction left-to-right; by similarity)
- Lucilia cuprina (Green bottle fly) (Australian sheep blowfly): Cyclic GMP-AMP synthase-like receptor (P0DV12; physiological direction left-to-right; by similarity)

Literature: PMID:34261127, PMID:34261128
